MNXR157495: Glycerol-3-phosphate: acyl-ACP acyltransferase (18:1(9Z))

Reaction: 1-octadec-9-enoyl-sn-glycerol 3-phosphate + acyl carrier protein = sn-glycerol 3-phosphate + Cis-octadec-11-enoyl-[acyl-carrier protein] (n-C18:1)
Not balanced or not checked.
Compounds:
- 1-octadec-9-enoyl-sn-glycerol 3-phosphate (MNXM145555; biggM:1odec9eg3p)
- acyl carrier protein (named as in the source reaction)
- sn-glycerol 3-phosphate (MNXM66; chebi:57597), C3H7O6P, charge -2, SMILES O=P([O-])([O-])OC[C@H](O)CO
- Cis-octadec-11-enoyl-[acyl-carrier protein] (n-C18:1) (MNXM89950; biggM:octeACP), C29H53N2O8PS*, charge -1, SMILES [*]OP(=O)([O-])OCC(C)(C)C(O)C(=O)NCCC(=O)NCCSC(=O)CCCCCCCCCCCCCCCC=C

The same reaction in each source database:
- BiGG G3PAT1819Z_h (Glycerol-3-phosphate: acyl-ACP acyltransferase (18:1(9Z))): 1-octadec-9-enoyl-sn-glycerol 3-phosphate + Acyl carrier protein = Glycerol 3-phosphate + Cis-octadec-11-enoyl-[acyl-carrier protein] (n-C18:1)
